Thermodynamics of the reactions of dihydroorotase (EC 3.5.2.3), NIST TECRDB

(S)-dihydroorotate(aq) + H2O(l) = N-carbamoyl-L-aspartate(aq)
  Kennedy J.; Arch. Biochem. Biophys.; 160 358 (1974). Method: spectrophotometry. Buffer: sodium phosphate (0.10 mol dm-3) or {Tris ((0.10 mol dm-3) + HCl}.
  - K' 5.9, T 310.15 K, pH 6.5, rating C
(S)-dihydroorotate(aq) + H2O(l) = N-carbamoyl-L-aspartate(aq)
  Lieberman I.; Kornberg A.; J. Biol. Chem.; 207 911 (1954). Method: spectrophotometry and radioactivity. Buffer: phosphate (0.017 mol dm-3).
  - K' 1.9, T 303.15 K, pH 6.1, rating B
(S)-dihydroorotate(aq) + H2O(l) = N-carbamoyl-L-aspartate(aq)
  Christopherson R.I.; Matsuura T.; Jones M.E.; Anal. Biochem.; 89 225 (1978). Method: chromatography and radioactivity. Buffer: Hepes (0.060 mol dm-3).
  - K' 10.8, T 310.15 K, pH 7.5, rating C